MNXR118048: reaction in the MetaNetX namespace

Reaction: an apo-rhodopsin Rh1 + an all-trans-3-hydroxyretinal-[retinoid-binding protein] = a retinoid-binding protein + a metarhodopsin Rh1 + H2O
Not balanced or not checked.
Compounds:
- an apo-rhodopsin Rh1 (MNXM726497; metacycM:Apo-Rhodopsin-Rh1), C6H13N2O2*2, charge 1, SMILES [*]N[C@@H](CCCC[NH3+])C(=O)O[*]
- an all-trans-3-hydroxyretinal-[retinoid-binding protein] (MNXM97447; metacycM:All-trans-3-hydroxyretinal-RBPs), C20H28O2*, charge 0, SMILES [*]~O=C/C=C(C)/C=C/C=C(C)/C=C/C1=C(C)CC(O)CC1(C)C
- a retinoid-binding protein (MNXM97200; metacycM:Retinoid-binding-proteins)
- a metarhodopsin Rh1 (MNXM97699; metacycM:Metarhodopsin-Rh1), C26H38N2O3*2, charge 0, SMILES [*]N[C@@H](CCCC/N=C/C=C(C)/C=C/C=C(C)/C=C/C1=C(C)CC(O)CC1(C)C)C(=O)O[*]
- H2O (WATER; mnx:WATER), H2O, charge 0, SMILES [H]O[H]

The same reaction in each source database:
- MetaCyc RXN-13365: a metarhodopsin Rh1 + a retinoid-binding protein + H2O + H+ => an all-trans-3-hydroxyretinal-[retinoid-binding protein] + an apo-rhodopsin Rh1
